OptFlux repository model iCyc792: Exchange and demand reactions
Organism: an organism that the file does not name
56 reactions.

Boundary reactions, extracellular, both ways: CO2; H+; H2O; H2CO3; Mg; NH3; Photosystem 1 photon; Photosystem 2 photon; Phosphate; Sulfate; Na+; Nitrate; Ca2+; Co2+; Cu2+; Fe2+; fe3; K+; Mn2+; Molybdate; Ni2+; Zn2+.
Boundary reactions, extracellular, leaves the system: CO; O2; D-Glucose; Formate; N-Acetyl-D-mannosamine; D-Alanine; S-Adenosyl-L-methionine; Arsenite; L-Asparagine; L-Aspartate; Ethanol; Galactose; D-Glutamate; Glycine; Glycerol; Glycolate; H2; H2S; L-Isoleucine; L-Alanine; L-Glutamate; L-Glutamine; L-Leucine; L-Proline; D-Lactate; L-Lactate; D-Methionine; L-Methionine; N2; Nitrite; L-Valine; tungstate; Thyminose.
Boundary reactions, cytosol, leaves the system: Glycogen.